iEC1349_Crooks: Intracellular demand
Organism: Escherichia coli ATCC 8739
8 reactions.
The model file names no subsystems; reactions are grouped by the subsystem or pathway that their identifiers have in BiGG, VMH, KEGG or MetaCyc, so a group may be only a fragment of its pathway.

Boundary reactions, cytosol, leaves the system: P-Cresol; 5'-deoxyribose; Aminoacetaldehyde; S-Adenosyl-4-methylthio-2-oxobutanoate; (2R,4S)-2-methyl-2,3,3,4-tetrahydroxytetrahydrofuran; Oxamate; 4-Hydroxy-benzyl alcohol; 4-hydroxy-5-methyl-3(2H)-furanone.